D-Glycero-D-manno-heptose7-phosphate (cpd04918) in ModelSEED biochemistry

formula C7H13O10P, charge -2, mass 289.0; SMILES O=P([O-])([O-])OC[C@@H](O)[C@H]1O[C@@H](O)[C@@H](O)[C@@H](O)[C@@H]1O; InChIKey SDADNVAZGVDAIM-ZUHYCWGWSA-L

Synonyms: (5R)-5-[(1R)-1-hydroxy-2-(phosphonatooxy)ethyl]-beta-D-lyxopyranose; D-glycero-beta-D-manno-Heptose 7-phosphate; D-glycero-beta-D-manno-heptose 7-phosphate; D-glycero-beta-D-manno-heptose-7-phosphate

KEGG C07836; MetaCyc CPD-12543; ChEBI 60204; BiGG gmhep7p

Formed in:
- Sedoheptulose7-phosphate <=> D-Glycero-D-manno-heptose7-phosphate (rxn03917, EC 5.3.1.28)
- 2 Sedoheptulose7-phosphate <=> D-Glycero-D-manno-heptose7-phosphate + D-glycero-alpha-D-manno-Heptose 7-phosphate (rxn49796)
Consumed in:
- ATP + D-Glycero-D-manno-heptose7-phosphate <=> ADP + H+ + D-Glycero-D-manno-heptose1-7-bisphosphate (rxn03918, EC 2.7.1.167)